Class: G protein-coupled receptor

Ligands:
Endogenous: CCL11 [CCL11] (agonist, full agonist; pIC50 7.7; human; PMID 10477718)
Endogenous: CCL13 [CCL13] (agonist, full agonist; pKi 9.1; human; PMID 9790730)
Endogenous: CCL14 [CCL14] (agonist, full agonist; pKi 7.2; human; PMID 16298345)
Endogenous: CCL16 [CCL16] (agonist, full agonist, non-selective; human)
Endogenous: CCL2 [CCL2] (agonist, full agonist; pKi 7.5; human; PMID 16298345)
Endogenous: CCL3 [CCL3] (agonist, full agonist; pKi 8.0-8.9; human; PMID 11170631, 16298345, 9790730)
Endogenous: CCL4 [CCL4] (agonist, full agonist, selective; pKi 9.4-9.6; human; PMID 16298345, 9790730)
Endogenous: CCL5 [CCL5] (agonist, full agonist; pKi 9.2-9.7; human; PMID 10318947, 16298345, 9790730)
Endogenous: CCL8 [CCL8] (agonist, full agonist; pKi 9.3; human; PMID 9790730)
Endogenous: CCL7 [CCL7] (antagonist, selective; pKi 7.5; human; PMID 16298345)
Approved drug: maraviroc (antagonist, selective; pIC50 8.1; human; PMID 16298345)
BP-CCL3 (agonist, full agonist; pKi 7.7; human; PMID 11170631)
Flu-CCL3 (agonist, full agonist; pKi 7.6; human; PMID 11170631)
R5-HIV-1 gp120 (agonist, full agonist; human)
[125I]CCL3 (human) (agonist; human)
[125I]CCL4 (human) (agonist, full agonist; pKd 9.6; human; PMID 16298345)
[125I]CCL5 (human) (agonist; human)
[125I]CCL8 (human) (agonist; human)
compound 39 [PMID: 31742400] (allosteric modulator, antagonist; pIC50 7.1; human; PMID 31742400)
AZD5672 (antagonist; pIC50 9.6; human; PMID 22266038)
BMS-681 (antagonist, selective; pIC50 8.6; human; PMID 25893046)
BMS-741672 (antagonist; pIC50 6.1; human; PMID 30891130)
BMS-753426 (antagonist; pIC50 7.1; human; PMID 34141082)
[this target] antagonist 34 (antagonist; pIC50 8.5; human; PMID 30234300)
E913 (antagonist, selective; pIC50 8.7; human; PMID 11454872)
GSK2239633A (antagonist; pIC50 5.2; human; PMID 23409871)
MLN-3897 (antagonist; pIC50 5.4; human; PMID 17715391)
MRK-1 (antagonist, selective; rat; PMID 12604693)
TAK-220 (antagonist; pIC50 8.5; human; PMID 16640339)
TAK-779 (antagonist, selective; pKi 7.5; human; PMID 16476734)
[3H]ancriviroc (antagonist; pKd 8.9; human; PMID 16304152)
[3H]maraviroc (antagonist; pKd 9.1; human; PMID 16298345)
ancriviroc (antagonist, selective; pKi 7.8-8.7; human; PMID 16476734, 16304152, 11585437)
aplaviroc (antagonist, selective; pKi 8.5; human; PMID 16476734)
cenicriviroc (antagonist; pIC50 8.6; human; PMID 16251299)
vMIP-II (antagonist; pIC50 8.3; human; PMID 9287217)
vicriviroc (antagonist, selective; pKi 9.1; human; PMID 16304152)
leronlimab (antibody, binding; human)

Target: CCR5
Family: Chemokine receptors
Genes: human CCR5; mouse Ccr5; rat Ccr5